Organism: Maricaulis maris (strain MCS10) (Caulobacter maris)

Member: Phosphate acyltransferase, gene plsX (Mmar10_1524), UniProt Q0APH1, EC 2.3.1.274
  a fatty acyl-[ACP] + phosphate = an acyl phosphate + holo-[ACP] [RHEA:42292]
  Location: Cytoplasm
  Function: Catalyzes the reversible formation of acyl-phosphate (acyl-PO(4)) from acyl-[acyl-carrier-protein] (acyl-ACP). This enzyme utilizes acyl-ACP as fatty acyl donor, but not acyl-CoA.
  Evidence for the pathway: by sequence model
Member: Glycerol-3-phosphate acyltransferase, gene plsY (Mmar10_1715), UniProt Q0ANY0, EC 2.3.1.275
  an acyl phosphate + sn-glycerol 3-phosphate = a 1-acyl-sn-glycero-3-phosphate + phosphate [RHEA:34075]
  Location: Cell inner membrane; Multi-pass membrane protein
  Function: Catalyzes the transfer of an acyl group from acyl-phosphate (acyl-PO(4)) to glycerol-3-phosphate (G3P) to form lysophosphatidic acid (LPA). This enzyme utilizes acyl-phosphate as fatty acyl donor, but not acyl-CoA or acyl-ACP.
  Evidence for the pathway: by sequence model

Pathway: phospholipid metabolism (lipid metabolism) in Maricaulis maris (strain MCS10) (Caulobacter maris).
